Organism: Homo sapiens
Source: UniProt keyword, keyword

Members (98):
- AFG2A, AFG2B, AIRIM, AK6, BMS1, BOP1, BRIX1, BUD23, BYSL, C1QBP, CINP, DCAF13, DDX27, DDX28, DDX3X, DDX51, DDX55, DDX56, DHX30, DKC1, DROSHA, EBNA1BP2, EFL1, EIF6, EMG1, ERAL1, FASTKD2, FCF1, FRG1, FTSJ3, GAR1, GNL2, GNL3L, GTF3A, GTPBP10, GTPBP4, HEATR1, HEATR3, IMP3, IMP4, ISG20L2, KRR1, LTV1, MALSU1, MIEF1, MPHOSPH10, MRTO4, MTERF3, MTG2, MYBBP1A
- NAF1, NHP2, NIP7, NOL11, NOL7, NOP10, NOP14, NOP2, NOP53, NOP56, NOP58, NSA2, NSUN4, NVL, PAK1IP1, PES1, PRKDC, PWP1, RCL1, RIOK1, RIOK2, RIOK3, RIOX2, RPF1, RPF2, RRP36, RRS1, RSL24D1, SBDS, SDAD1, SDE2, TMA16, TSR1, TSR3, UTP14A, UTP14C, UTP15, UTP23, UTP4, WDR12, WDR36, WDR43, WDR75, XRCC5, ZNF593, ZNF622, ZNF658, ZNHIT6

Category: Ribosome biogenesis